(3S,6S)-6-Isopropenyl-3-methyl-2-oxo-oxepanone (cpd08272) in ModelSEED biochemistry

formula C10H16O2, charge 0, mass 168.0; SMILES C=C(C)[C@H]1CC[C@H](C)C(=O)OC1; InChIKey BBKYOZJVRPOMGL-IUCAKERBSA-N

Synonyms: (3S,6R)-3-methyl-6-(prop-1-en-2-yl)oxepan-2-one; (3S,6S)-6-isopropenyl-3-methyl-oxo-oxepanone; (3S,6S)-6-isopropenyl-3-methyloxepan-2-one

KEGG C11418; MetaCyc CPD-10069; ChEBI 64232

Formed in:
- (1S,4S)-Dihydrocarvone => (3S,6S)-6-Isopropenyl-3-methyl-2-oxo-oxepanone (rxn04255, EC 1.14.13.105)
- NADPH + O2 + H+ + (1S,4S)-Dihydrocarvone => H2O + NADP + (3S,6S)-6-Isopropenyl-3-methyl-2-oxo-oxepanone (rxn39705)
- NADPH + O2 + H+ + (1S,4R)-Iso-dihydrocarvone => H2O + NADP + (3S,6S)-6-Isopropenyl-3-methyl-2-oxo-oxepanone (rxn53366)
Consumed in:
- (3S,6S)-6-Isopropenyl-3-methyl-2-oxo-oxepanone => (5S)-6-Hydroxy-5-isopropenyl-2-methylhexanoate (rxn04259, EC 3.1.1.83)
- H2O + (3S,6S)-6-Isopropenyl-3-methyl-2-oxo-oxepanone => H+ + CPD-10072 (rxn25564, EC 3.1.1.83)
- H2O + (3S,6S)-6-Isopropenyl-3-methyl-2-oxo-oxepanone => H+ + (5S)-6-Hydroxy-5-isopropenyl-2-methylhexanoate (rxn39708)